Reaction: alpha-Linolenate <-> (9Z,11E,15Z)-Octadecatrienoic acid (SABIO-RK)

uncultured rumen bacterium: cis-trans-Isomerases (EC 5.2.1). Source: Enzymatic Study of Linoleic and Alpha-Linolenic Acids Biohydrogenation by Chloramphenicol-Treated Mixed Rumen Bacterial Species (PMID 30018607).
  alpha-Linolenate => (9Z,11E,15Z)-Octadecatrienoic acid; rate law Michaelis-Menten; 39 °C; Km(alpha-Linolenate) 0.0043 M, Vmax 9.444e-07 M s^-1, concentration(alpha-Linolenate) 0.0625 to 0.5 mg/ml